MNXR203613: reaction in the MetaNetX namespace

Reaction: AH2 + andilesin B = andilesin C + A
Not balanced or not checked.

The same reaction in each source database:
- Rhea 82655: andilesin B + AH2 = andilesin C + A
